# The Conotoxin T (Conotoxin T) Family (TC 8.B.4)

Transporter Classification Database family. Class 8: Accessory Factors Involved in Transport; subclass 8.B: Ribosomally synthesized protein/peptide toxins/agonists that target channels and carriers. Superfamily: T Huwentoxin Superfamily. 22 transport systems.

8.B.4.1.1  Conotoxin, 33 aas
  Example: Conotoxin of Conus ventricosus (cone snail) (P83301) [Molluscs]
  Protein: P83301 - Omega-conotoxin-like Vn2 - Conus ventricosus (Mediterranean cone) - Secreted
  PMIDs: 18266261

8.B.4.1.2  Conotoxin scaffold VI/VII precursor (CSP), 79 aas
  Example: CSP of Conus pennaceus (AAG60403) [Molluscs]
  Protein: Q9BPF4 - Conotoxin PnMRCL-0111 - Conus pennaceus (Feathered cone) (Conus episcopus) - 1 TMS - Secreted
  PMIDs: 11158371

8.B.4.1.3  Conopeptide precursor of 82 aas and 1 TMS.
  Example: Eukaryota Metazoa, Mollusca Conopeptide precursor of Conus marmoreus (marble cone)
  Protein: U6C2B7 - Precursor conopeptide - Conus marmoreus (Marble cone) - 1 TMS - Secreted

8.B.4.1.4  O-superfamily conotoxin of 73 aas
  Example: Eukaryota Metazoa, Mollusca Conus toxin of Conus ebraeus
  Protein: R4IL98 - O-superfamily conotoxin - Conus ebraeus (Hebrew cone) - 1 TMS - Secreted

8.B.4.1.5  Huwentoxin-X or Ω-theraphotoxin-Hh1a of 68 aas. Voltage-gated Ca2+ channel blocker. The 3-d solution structure is known (Liu et al. 2006).
  Example: Eukaryota Metazoa, Arthropoda Hwentoxin-X of Haplopelma schmidti (Selenocosmia huwena)
  Protein: P68424 - Omega-theraphotoxin-Hs1a - Cyriopagopus schmidti (Chinese bird spider) (Haplopelma schmidti) - Secreted
  Structures: 1Y29

8.B.4.1.6  U4-therophotoxin-Cj1a of 74 aas
  Example: Eukaryota Metazoa, Arthropoda Therophotoxin of Chilobrachys guangxiensis (Chinese earth tiger tarantula) (Chilobrachys jingzhao)
  Protein: B1P1B1 - U4-theraphotoxin-Cg1a - Chilobrachys guangxiensis (Chinese earth tiger tarantula) (Chilobrachys jingzhao) - Secreted

8.B.4.1.7  δ-conotoxin, TxVIA of 78 aas and 1 TMS. Binds to the extracellular sides of voltage-gated sodium channels (Nav) and inhibits the inactivation process. Binding of this toxin is calcium-dependent but not voltage-dependent. It is important in mollusks for the paralysis of prey. The 3-d solution structure is known (Kohno et al. 2002).
  Example: Eukaryota Metazoa, Mollusca Conotoxin of Conus textile (Cloth-of-gold cone)
  Protein: P18511 - Delta-conotoxin TxVIA - Conus textile (Cloth-of-gold cone) - 1 TMS - Secreted
  Structures: 1FU3

8.B.4.1.8  Epsilon-conotoxin, TxVA, of 67 aas. ε-Conotoxins act at presynaptic membranes, blocking calcium channels or G protein-coupled receptors. They causes hyperactivity upon intracranial injection into mice and dorsal fins drooping in fish.
  Example: Eukaryota Metazoa, Mollusca ε-Conotoxin of Conus textile (Cloth-of-gold cone)
  Protein: P81755 - Epsilon-conotoxin TxVA - Conus textile (Cloth-of-gold cone) - Secreted
  Structures: 1WCT

8.B.4.1.9  Mu (μ)-conotoxin GVIIJ of 82 aas and 1 TMS. Mu-conotoxins block voltage-gated sodium channels (Nav). This toxin (GVIIJ (SSG)) blocks Nav1.1/SCN1A (Kd=11 nM), Nav1.2/SCN2A (Kd=11 nM), Nav1.3/SCN3A (Kd=15 nM), Nav1.4/SCN4A (Kd=4.7 nM), Nav1.6/SCN8A (Kd=360 nM) and Nav1.7/SCN9A (Kd=41 nM) (Gajewiak et al. 2014; Zhang et al. 2015). Coexpression of subunits beta-2 or beta-4 (but not beta-1 or beta-3) protects rNav1.1-1.7 against block by the toxin (Wilson et al. 2015).
  Example: Eukaryota Metazoa, Mollusca Mu-conotoxin GVIIJ of Conus geographus (Geography cone) (Nubecula geographus)
  Protein: X5IWS1 - Mu-conotoxin GVIIJ - Conus geographus (Geography cone) (Nubecula geographus) - 1 TMS - Secreted
  Structures: 2N8H

8.B.4.1.10  Conotoxin of 80 aas and 1 TMS.
  Example: Eukaryota Metazoa, Mollusca Cx of Conus praecellens
  Substrates: ion
  Protein: ATF27802.1 - conotoxin - Conus praecellens

8.B.4.1.11  Omega-conotoxin Bu8 of 50 aas and 0 TMSs. Knottin; Neurotoxin; Secreted; Voltage-gated calcium channel impairing toxin.
  Example: Eukaryota Metazoa, Mollusca BuB toxin of Conus bullatus
  Protein: P0CY66 - Omega-conotoxin Bu8 - Conus bullatus (Bubble cone) - Secreted

8.B.4.1.12  Delta conotoxin AtVIA, partial, of 30 aas and one TMS.
  Example: Eukaryota Metazoa, Mollusca δ-conotoxin, AtVIA of Conus ateralbus
  Protein: AZA04550.1 - delta conotoxin AtVIA, partial - Conus ateralbus - 1 TMS

8.B.4.1.13  Conotoxin Superfamily T of 60 aas and 1 TMS
  Example: Eukaryota Metazoa, Mollusca Conotoxin of Conus episcopatus
  Protein: BAS25445.1 - Conotoxin Superfamily T - Conus episcopatus

8.B.4.1.14  T-2 (chi -or lambda-)conotoxin MrIA precursor (61aas) (inhibitor of the human norepinephrine transporter) (Lovelace et al., 2006). These toxins have a unique disulfide arrangement and folding pattern, and they contain 4-trans hydroxyproline (Balaji et al. 2000).
  Example: Eukaryota Metazoa, Mollusca Conotoxin MrIA of Conus marmoreus (P58808)
  Protein: P58808 - Chi-conotoxin MrIA - Conus marmoreus (Marble cone) - 1 TMS - Secreted
  Structures: 2EW4, 2J15

8.B.4.1.15  kappa-conotoxin PVIIA (Fin-popping peptide) of 72 aas. The three-dimensional structure has been solved. It is a potassium channel-blocking toxin from cone snails (Savarin et al. 1998). It blocks the activities of shaker K+ channels (Shon et al. 1998).
  Example: Eukaryota Metazoa, Mollusca kappa-conotoxin PVIIA of Conus purpurascens
  Protein: P56633 - Kappa-conotoxin PVIIA - Conus purpurascens (Purple cone) - Secreted

8.B.4.1.16  
  Protein: B1P1B3 - U5-theraphotoxin-Cg1a - Chilobrachys guangxiensis (Chinese earth tiger tarantula) (Chilobrachys jingzhao)

8.B.4.1.17  
  Substrates: molecule
  Protein: B3FIU2 - U12-theraphotoxin-Hs1a - Cyriopagopus schmidti (Chinese bird spider) (Haplopelma schmidti)

8.B.4.2.1  T-2 (Chi) Conotoxin MrIA precursor (61aas) (inhibitor of the human norepinephrine transporter) (Lovelace et al., 2006).
  Example: MrIA of Conus marmoreus (P58808) [Molluscs]
  PMIDs: 10900201, 10988292, 11528421, 12885787, 12837768, 16154696, 15931669

8.B.4.3.1  Conotoxin Ca5.1 precursor (71 aas and 2 TMSs) (Peng et al., 2007)
  Example: Eukaryota Metazoa, Mollusca Conotoxin Ca5.1 precursor of Conus caracteristicus (P0C666)
  Protein: P0C666 - Conotoxin Ca5.1 - Conus caracteristicus (Characteristic cone) - Secreted
  PMIDs: 17933431
  Pfam: PF02950

8.B.4.3.2  Conotoxin of 60 aas and 1 TMS.
  Example: Eukaryota Metazoa, Mollusca Conotoxin of Conus andremenezi
  Protein: ATF27565.1 - conotoxin - Conus andremenezi - 1 TMS

8.B.4.3.3  Conotoxin VnMLCL-03 of 65 aas and 2 TMSs.
  Example: Eukaryota Metazoa, Mollusca Conotoxin of Conus ventricosu
  Protein: Q9BP53 - Conotoxin VnMLCL-031 - Conus ventricosus (Mediterranean cone) - 2 TMS - Secreted

8.B.4.3.4  Conotoxin T M1.17 of 71 aas and 1 TM
  Example: Eukaryota Metazoa, Mollusca Conotoxin of Conus magus
  Protein: WEQ50348.1 - conotoxin T M1.17 - Conus magus - 1 TMS